Caption: Cell-cell crosstalk model of purinergic regulation in the epididymis. Model showing the participation of purinergic regulation in the coordinated interaction between principal cells and clear cells, leading to the establishment of an optimal acidic luminal environment in the epididymis. Located on the apical membrane of PCs, CFTR activation stimulates ATP secretion by the pannexin-1 channel (PANX-1). Extracellular ATP is then hydrolyzed into adenosine by ectonucleotidases (EctoN) that are present on the apical surface of the epithelium. Luminal ATP activates the P2X4 receptor, and adenosine activates the A2B receptors located on the apical membrane of CC. Activation of A2B by adenosine leads to an elevation in intracellular cAMP. Activation of the cAMP/PKA pathway then induces V-ATPase apical membrane accumulation. Intracellular calcium also facilitates V-ATPase membrane accumulation in CCs, following P2X4 receptor activation by luminal ATP. The redistribution of V-ATPase from intracellular vesicles to the apical membrane results in the formation and elongation of V-ATPase-enriched microplicae in CCs, which stimulates proton secretion. The P2X4 and A2B receptors are also located on the apical membrane of PC, and their role in PC function is currently being evaluated.
Paper: Purinergic signaling in the male reproductive tract. Larissa Berloffa Belardin, et al. Front Endocrinol (Lausanne). 2022;13:1049511. PMC9676935, F4
Pathway figure: Purinergic signaling in the male reproductive tract
